Organism: Arabidopsis thaliana
Source: PlantGSEA

Genes (142):
GSTU20, PSAN, AT1G11850, CRD1, MLP423, PSAE-1, CA1, AT5G19940, SDD1, AT1G21500, PSAH2, LHB1B1, MFP1, AT3G05600, PSBTN, Cpn60beta2, XTH7, AT1G33590, Tic62, HCEF1, AT4G24780, LP1, PSBQA, ATH13, LTP6,
AT5G48490, CaS, AT3G15520, OFP16, AT3G47650, CYP96A12, CAB1, AT5G02760, AT5G16030, CAB2, AT3G19480, bHLH39, AT4G34290, PSY, AT3G06470, AT3G45160, PSAF, AT2G40020, PSAE-2, PSAH-1, AT2G36145, TT4, PHR2, FSD2, ELIP2,
NTRC, TRXF1, POR C, AT1G52100, AT1G74730, HEME1, AT2G04039, PGL5, AT1G29660, FAO3, AT5G47440, LSF1, PSAD-2, FADA, FNR2, PHS1, AT5G57345, HEMA1, ENODL2, PCB2, FSD1, PnsL1, iqd21, TL29, AT3G05730,
PSAK, PSAO, AT2G30540, YCF37, AT2G35260, LHCB4.2, AT4G02530, AT2G36885, COL2, AT1G56050, AT1G28570, AT2G43560, BBX14, PSBP-1, HEI10, LTL1, GER1, AT1G74070, AT5G55620, ATPD, PSB28, AT2G03750, PSBQ-2, LHCB2.2, AT5G13770,
GUN5, GLYR2, AIR1, CAO, CSP41A, RPT2, CAB3, HCF107, LHB1B2, PSBO2, LHCB3, GSA2, FBA1, CDSP32, PnsL4, AT3G02670, LHCB6, AT1G51805, PPD5, PETE1, AT2G41990, AT2G28605, TROL, LQY1, DI21,
LHCB2.1, LHCA1, AT1G18060, PnsB3, AT2G43550, PRXQ, PTAC16, AT2G42220, LHCB2.3, CRR3, GUN4, DCF, AT5G11070, EXPA2, MET1, AT2G34620, EMB3143

Up-regulated in pif4pif5-affected genes. FDR<0.05 (Table S1 PubmedID:19619162)

Gene list: LORRAIN_PIF4PIF5_UP
Phytochromes are red/far-red photosensors that regulate numerous developmental programs in plants. Among them, phytochrome A (phyA) is essential to enable seedling de-etiolation under continuous far-red (FR) light, a condition that mimics the environment under a dense canopy. The ecological relevance of this response is demonstrated by the high mortality rate of phyA mutant plants that germinate in deep vegetational shade. phyA signaling involves direct interaction of the photoreceptor with phytochrome-interacting factors PIF1 and PIF3, members of the bHLH transcription factor family. Here we investigated the involvement of PIF4 and PIF5 in phyA signaling, and found that they redundantly control de-etiolation in FR light. The pif4 pif5 double mutant is hypersensitive to low fluence rates of FR light. This phenotype is dependent on FR light perception by phyA, but does not rely on alterations in the phyA level. Our microarray analysis shows that PIF4 and PIF5 are part of an inhibitory mechanism that represses the expression of some light-responsive genes in the dark, and that they are also needed for full expression of several growth-related genes in the light. Unlike PIF1 and PIF3, PIF4 and PIF5 are not degraded in response to FR light, indicating that they are light-regulated by a different mechanism. Our genetic analysis suggests that this is achieved through sequestration of these PIFs by the closely related bHLH transcription factor HFR1 (long hypocotyl in FR light).
Authors: Liming Lai and Xijin Ge
Collection: Literature
